3R-11-cis-3-hydroxyretinal-RBPs (cpd22093) in ModelSEED biochemistry

formula C20H28O2R, charge 0; SMILES *~O=C/C=C(C)/C=C\C=C(C)\C=C\C1=C(C)C[C@@H](O)CC1(C)C

Synonyms: a (3R)-11-cis-3-hydroxyretinal-[retinoid-binding protein]

MetaCyc 3R-11-cis-3-hydroxyretinal-RBPs

Formed in:
- (3R)-11-cis-3-hydroxyretinal + Retinoid-binding-proteins <=> H2O + 3R-11-cis-3-hydroxyretinal-RBPs (rxn23614)
- (3R)-11-cis-3-hydroxyretinal + Retinoid-binding-proteins <=> 3R-11-cis-3-hydroxyretinal-RBPs (rxn47579)